BIX 02189
Homo sapiens, Comparative Toxicogenomics Database, MeSH C533207

BIX 02189 results in decreased expression of mRNA:
- CCND1, CDK4, CDK6 (PMID 34984768)

BIX 02189 results in decreased expression of protein:
- CCND1, CDK4, CDK6 (PMID 34984768)

BIX 02189 results in decreased phosphorylation of protein:
- MAPK7 (PMID 34984768)

Interactions in context:
- BIX 02189 inhibits the reaction [Cadmium Chloride results in increased phosphorylation of ATF1 protein] (PMID 22521884)
- BIX 02189 promotes the reaction [Hesperidin results in decreased expression of CCND1 mRNA] (PMID 34984768)
- BIX 02189 promotes the reaction [Hesperidin results in decreased expression of CCND1 protein] (PMID 34984768)
- Hesperidin promotes the reaction [BIX 02189 results in decreased expression of CCND1 mRNA] (PMID 34984768)
- Hesperidin promotes the reaction [BIX 02189 results in decreased expression of CCND1 protein] (PMID 34984768)
- BIX 02189 promotes the reaction [Hesperidin results in decreased expression of CDK4 mRNA] (PMID 34984768)
- BIX 02189 promotes the reaction [Hesperidin results in decreased expression of CDK4 protein] (PMID 34984768)
- Hesperidin promotes the reaction [BIX 02189 results in decreased expression of CDK4 mRNA] (PMID 34984768)
- Hesperidin promotes the reaction [BIX 02189 results in decreased expression of CDK4 protein] (PMID 34984768)
- BIX 02189 promotes the reaction [Hesperidin results in decreased expression of CDK6 mRNA] (PMID 34984768)
- BIX 02189 promotes the reaction [Hesperidin results in decreased expression of CDK6 protein] (PMID 34984768)
- Hesperidin promotes the reaction [BIX 02189 results in decreased expression of CDK6 mRNA] (PMID 34984768)
- Hesperidin promotes the reaction [BIX 02189 results in decreased expression of CDK6 protein] (PMID 34984768)
- BIX 02189 promotes the reaction [Hesperidin results in increased expression of CDKN1A mRNA] (PMID 34984768)
- BIX 02189 promotes the reaction [Hesperidin results in increased expression of CDKN1A protein] (PMID 34984768)
- BIX 02189 promotes the reaction [Hesperidin results in increased expression of CDKN1B mRNA] (PMID 34984768)
- BIX 02189 promotes the reaction [Hesperidin results in increased expression of CDKN1B protein] (PMID 34984768)
- BIX 02189 inhibits the reaction [Cadmium Chloride results in increased phosphorylation of CREB1 protein] (PMID 22521884)
- BIX 02189 inhibits the reaction [Cadmium Chloride results in increased phosphorylation of FOS protein] (PMID 22521884)
- BIX 02189 inhibits the reaction [Cadmium Chloride results in increased phosphorylation of MAPK7 protein] (PMID 22521884)
- BIX 02189 promotes the reaction [Hesperidin results in decreased phosphorylation of MAPK7 protein] (PMID 34984768)
- Hesperidin promotes the reaction [BIX 02189 results in decreased phosphorylation of MAPK7 protein] (PMID 34984768)
- BIX 02189 promotes the reaction [Cadmium Chloride results in increased cleavage of PARP1 protein] (PMID 22521884)

Effects on cell and tissue processes:
- BIX 02189 promotes the reaction [Hesperidin results in decreased cellular metabolic process], in Bile Ducts, Epithelial Cells, Cell Line, Tumor (PMID 34984768)
- BIX 02189 results in decreased cellular metabolic process, in Bile Ducts, Epithelial Cells, Cell Line, Tumor (PMID 34984768)
- Hesperidin promotes the reaction [BIX 02189 results in decreased cellular metabolic process], in Bile Ducts, Epithelial Cells, Cell Line, Tumor (PMID 34984768)
- [BIX 02189 affects mitotic cell cycle process] which results in increased G0 to G1 transition, in Bile Ducts, Epithelial Cells, Cell Line, Tumor (PMID 34984768)
- BIX 02189 promotes the reaction [[Hesperidin affects mitotic cell cycle process] which results in increased G0 to G1 transition], in Bile Ducts, Epithelial Cells, Cell Line, Tumor (PMID 34984768)
- Hesperidin promotes the reaction [[BIX 02189 affects mitotic cell cycle process] which results in increased G0 to G1 transition], in Bile Ducts, Epithelial Cells, Cell Line, Tumor (PMID 34984768)
- [BIX 02189 affects mitotic cell cycle process] which results in decreased G2/M transition of mitotic cell cycle, in Bile Ducts, Epithelial Cells, Cell Line, Tumor (PMID 34984768)
- BIX 02189 promotes the reaction [[Hesperidin affects mitotic cell cycle process] which results in decreased G2/M transition of mitotic cell cycle], in Bile Ducts, Epithelial Cells, Cell Line, Tumor (PMID 34984768)
- Hesperidin promotes the reaction [[BIX 02189 affects mitotic cell cycle process] which results in decreased G2/M transition of mitotic cell cycle], in Bile Ducts, Epithelial Cells, Cell Line, Tumor (PMID 34984768)
- BIX 02189 affects mitotic cell cycle process, in Bile Ducts, Epithelial Cells, Cell Line, Tumor (PMID 34984768)
